Pathway figure: What do we know about the cardiac benefits of exercise?
Paper: What do we know about the cardiac benefits of exercise?. Xin Wei, et al. Trends Cardiovasc Med. ;25(6):529-536. PMC4490154, F1
Text mining of the figure suggests these Homo sapiens genes: NRG1, IGF1, PTEN, CITED4, SET

Caption: Exercise increases both IGF-1 and neuregulin (NRG-1), activating the PI3K-AKT1 pathway, which in turn inhibits the transcription factor C/EBPβ in the nucleus. Downregulation of C/EPBβ activates the expression of a physiological gene set that drives cardiac growth by cardiomyocyte hypertrophy and proliferation, including upregulation of CITED4. CITED4 binds CBP/p300, either in the cytoplasm or nucleus, and also activates genes involved in cardiomyocyte growth and proliferation. Moreover, exercise leads to the differential expression of specific miRNAs, including some that are upregulated (e.g. miR-21 and miR-144) and others that are downregulated (e.g. miR-124 and potentially miR-29), that target and help regulate various components of IGF-1-PI3K-AKT1 signaling among other pathways. Lastly, exercise-induced release of catecholamines and activation of AKT1 concurrently mediate angiogenesis and other protective vascular remodeling via activation of eNOS.
